toe1 regulon
Schizosaccharomyces pombe, Gene Ontology annotations (PomBase)

Regulator gene: SPAC1399.05c, protein toe1

Activated targets (5):
- urg2 (SPAC1002.17c), uracil phosphoribosyltransferase: target of RNA polymerase II cis-regulatory region sequence-specific DNA binding, high-throughput direct assay, PMID 40015273; target of DNA-binding transcription activator activity, RNA polymerase II-specific, mutant phenotype, PMID 23695302
- urg3 (SPAC1002.18), protein urg3: target of RNA polymerase II cis-regulatory region sequence-specific DNA binding, high-throughput direct assay, PMID 40015273; target of DNA-binding transcription activator activity, RNA polymerase II-specific, mutant phenotype, PMID 23695302
- urg1 (SPAC1002.19), GTP cyclohydrolase II: target of RNA polymerase II cis-regulatory region sequence-specific DNA binding, high-throughput direct assay, PMID 40015273; target of DNA-binding transcription activator activity, RNA polymerase II-specific, mutant phenotype, PMID 23695302
- uck2 (SPAC1399.04c), uracil phosphoribosyltransferase: target of RNA polymerase II cis-regulatory region sequence-specific DNA binding, high-throughput direct assay, PMID 40015273; target of DNA-binding transcription activator activity, RNA polymerase II-specific, mutant phenotype, PMID 23695302
- ura6 (SPCC1795.05c), uridylate kinase: target of RNA polymerase II cis-regulatory region sequence-specific DNA binding, high-throughput direct assay, PMID 40015273; target of DNA-binding transcription activator activity, RNA polymerase II-specific, mutant phenotype, PMID 23695302

Targets with no stated sign (88):
- tna1 (SPAC1002.16c), nicotinic acid plasma membrane transporter: target of RNA polymerase II cis-regulatory region sequence-specific DNA binding, high-throughput direct assay, PMID 40015273
- fur4 (SPAC1399.03), plasma membrane uracil transmembrane transporter: target of RNA polymerase II cis-regulatory region sequence-specific DNA binding, high-throughput direct assay, PMID 40015273
- SPOM_SPAC13G7.09C (SPAC13G7.09c), uncharacterized protein: target of RNA polymerase II cis-regulatory region sequence-specific DNA binding, high-throughput direct assay, PMID 40015273
- teb1 (SPAC13G7.10), Myb family telomere binding protein: target of RNA polymerase II cis-regulatory region sequence-specific DNA binding, high-throughput direct assay, PMID 40015273
- mba1 (SPAC13G7.11), respiratory complex assembly protein: target of RNA polymerase II cis-regulatory region sequence-specific DNA binding, high-throughput direct assay, PMID 40015273
- eki1 (SPAC13G7.12c), choline kinase: target of RNA polymerase II cis-regulatory region sequence-specific DNA binding, high-throughput direct assay, PMID 40015273
- aco1 (SPAC24C9.06c), aconitate hydratase: target of RNA polymerase II cis-regulatory region sequence-specific DNA binding, high-throughput direct assay, PMID 40015273
- SPOM_SPAC323.07C (SPAC323.07c), MatE family transporter: target of RNA polymerase II cis-regulatory region sequence-specific DNA binding, high-throughput direct assay, PMID 40015273
- rmp1 (SPAC323.08), ribonuclease MRP complex subunit: target of RNA polymerase II cis-regulatory region sequence-specific DNA binding, high-throughput direct assay, PMID 40015273
- efm3 (SPAC3A11.03), methyltransferase: target of RNA polymerase II cis-regulatory region sequence-specific DNA binding, high-throughput direct assay, PMID 40015273
- sei1 (SPAC3A11.04), seipin: target of RNA polymerase II cis-regulatory region sequence-specific DNA binding, high-throughput direct assay, PMID 40015273
- SPOM_SPAC521.03 (SPAC521.03), dehydrogenase: target of RNA polymerase II cis-regulatory region sequence-specific DNA binding, high-throughput direct assay, PMID 40015273
- qng1 (SPAC589.05c), protein qng1: target of RNA polymerase II cis-regulatory region sequence-specific DNA binding, high-throughput direct assay, PMID 40015273
- snd302 (SPAC589.06c), pho88 family protein: target of RNA polymerase II cis-regulatory region sequence-specific DNA binding, high-throughput direct assay, PMID 40015273
- atg1801 (SPAC589.07c), WD repeat-containing protein Atg1801: target of RNA polymerase II cis-regulatory region sequence-specific DNA binding, high-throughput direct assay, PMID 40015273
- csr101 (SPAC589.09), sec14 family protein: target of RNA polymerase II cis-regulatory region sequence-specific DNA binding, high-throughput direct assay, PMID 40015273
- ubi5 (SPAC589.10c), ubiquitin-40S ribosomal protein S31 fusion protein: target of RNA polymerase II cis-regulatory region sequence-specific DNA binding, high-throughput direct assay, PMID 40015273
- pth4 (SPAC589.11), translation release factor: target of RNA polymerase II cis-regulatory region sequence-specific DNA binding, high-throughput direct assay, PMID 40015273
- nbp35 (SPAC637.08), Fe-sulfur cluster assembly ATPase Nbp35: target of RNA polymerase II cis-regulatory region sequence-specific DNA binding, high-throughput direct assay, PMID 40015273
- rex1 (SPAC637.09), 3'-5'- exoribonuclease Rex1: target of RNA polymerase II cis-regulatory region sequence-specific DNA binding, high-throughput direct assay, PMID 40015273
- rpn10 (SPAC637.10c), proteasome regulatory particle base subunit RPN10: target of RNA polymerase II cis-regulatory region sequence-specific DNA binding, high-throughput direct assay, PMID 40015273
- rpm2 (SPAC637.11), ATP-dependent RNA helicase Rpm2: target of RNA polymerase II cis-regulatory region sequence-specific DNA binding, high-throughput direct assay, PMID 40015273
- SPOM_SPAC922.09 (SPAC922.09), uncharacterized protein: target of RNA polymerase II cis-regulatory region sequence-specific DNA binding, high-throughput direct assay, PMID 40015273
- fis1 (SPBC11G11.01), protein Fis1: target of RNA polymerase II cis-regulatory region sequence-specific DNA binding, high-throughput direct assay, PMID 40015273
- end3 (SPBC11G11.02c), actin cortical patch component End3: target of RNA polymerase II cis-regulatory region sequence-specific DNA binding, high-throughput direct assay, PMID 40015273
- mrt4 (SPBC11G11.03), mRNA turnover and ribosome assembly protein Mrt4: target of RNA polymerase II cis-regulatory region sequence-specific DNA binding, high-throughput direct assay, PMID 40015273
- trs20 (SPBC11G11.04), TRAPP complex subunit Trs20: target of RNA polymerase II cis-regulatory region sequence-specific DNA binding, high-throughput direct assay, PMID 40015273
- rpa34 (SPBC11G11.05), DNA-directed RNA polymerase I complex subunit Rpa34: target of RNA polymerase II cis-regulatory region sequence-specific DNA binding, high-throughput direct assay, PMID 40015273
- ppp16 (SPBC1711.12), acylpeptide hydrolase: target of RNA polymerase II cis-regulatory region sequence-specific DNA binding, high-throughput direct assay, PMID 40015273
- his2 (SPBC1711.13), histidinol dehydrogenase His2: target of RNA polymerase II cis-regulatory region sequence-specific DNA binding, high-throughput direct assay, PMID 40015273
- rec15 (SPBC1711.14), meiotic recombination protein Rec15: target of RNA polymerase II cis-regulatory region sequence-specific DNA binding, high-throughput direct assay, PMID 40015273
- SPOM_SPBC1711.15C (SPBC1711.15c), uncharacterized protein: target of RNA polymerase II cis-regulatory region sequence-specific DNA binding, high-throughput direct assay, PMID 40015273
- rga5 (SPBC17F3.01c), Rho-type GTPase-activating protein Rga5: target of RNA polymerase II cis-regulatory region sequence-specific DNA binding, high-throughput direct assay, PMID 40015273
- pfd1 (SPBC1D7.01), prefoldin subunit 1: target of RNA polymerase II cis-regulatory region sequence-specific DNA binding, high-throughput direct assay, PMID 40015273
- mde2 (SPBC31F10.08), protein Mde2: target of RNA polymerase II cis-regulatory region sequence-specific DNA binding, high-throughput direct assay, PMID 40015273
- mub1 (SPBC31F10.10c), MYND-type zinc finger protein Mub1: target of RNA polymerase II cis-regulatory region sequence-specific DNA binding, high-throughput direct assay, PMID 40015273
- cwf4 (SPBC31F10.11c), protein Cwf4: target of RNA polymerase II cis-regulatory region sequence-specific DNA binding, high-throughput direct assay, PMID 40015273
- tma20 (SPBC31F10.12), RNA-binding protein Tma20: target of RNA polymerase II cis-regulatory region sequence-specific DNA binding, high-throughput direct assay, PMID 40015273
- bch1 (SPBC31F10.16), ChAPs family protein: target of RNA polymerase II cis-regulatory region sequence-specific DNA binding, high-throughput direct assay, PMID 40015273
- ptp4 (SPBC3D6.05), phosphatidate cytidylyltransferase Ptp4: target of RNA polymerase II cis-regulatory region sequence-specific DNA binding, high-throughput direct assay, PMID 40015273
- prs5 (SPBC3D6.06c), ribose-phosphate pyrophosphokinase Prs5: target of RNA polymerase II cis-regulatory region sequence-specific DNA binding, high-throughput direct assay, PMID 40015273
- gpi3 (SPBC3D6.07), pig-A family phosphatidylinositol N-acetylglucosaminyltransferase subunit Gpi3: target of RNA polymerase II cis-regulatory region sequence-specific DNA binding, high-throughput direct assay, PMID 40015273
- lsm1 (SPBC3D6.08c), mRNA-decapping complex subunit Lsm1: target of RNA polymerase II cis-regulatory region sequence-specific DNA binding, high-throughput direct assay, PMID 40015273
- yar1 (SPBP16F5.05c), ribosome biogenesis protein Yar1: target of RNA polymerase II cis-regulatory region sequence-specific DNA binding, high-throughput direct assay, PMID 40015273
- nop8 (SPBP16F5.06), ribosome biogenesis protein Nop8: target of RNA polymerase II cis-regulatory region sequence-specific DNA binding, high-throughput direct assay, PMID 40015273
- apm1 (SPBP16F5.07), AP-1 complex subunit mu: target of RNA polymerase II cis-regulatory region sequence-specific DNA binding, high-throughput direct assay, PMID 40015273
- urk1 (SPCC162.11c), uridine kinase/uracil phosphoribosyltransferase: target of RNA polymerase II cis-regulatory region sequence-specific DNA binding, high-throughput direct assay, PMID 40015273
- SPOM_SPCC1620.06C (SPCC1620.06c), ribose-phosphate pyrophosphokinase: target of RNA polymerase II cis-regulatory region sequence-specific DNA binding, high-throughput direct assay, PMID 40015273
- lnp1 (SPCC1620.07c), protein lunapark: target of RNA polymerase II cis-regulatory region sequence-specific DNA binding, high-throughput direct assay, PMID 40015273
- cox19 (SPCC1672.04c), Cu chaperone: target of RNA polymerase II cis-regulatory region sequence-specific DNA binding, high-throughput direct assay, PMID 40015273
- yrs1 (SPCC1672.05c), tyrosine--tRNA (Tyr) ligase Yrs1: target of RNA polymerase II cis-regulatory region sequence-specific DNA binding, high-throughput direct assay, PMID 40015273
- asp1 (SPCC1672.06c), inositol hexakisphosphate kinase/inositol pyrophosphate synthase: target of RNA polymerase II cis-regulatory region sequence-specific DNA binding, high-throughput direct assay, PMID 40015273
- utp21 (SPCC1672.07), U3 snoRNP-associated protein Utp21: target of RNA polymerase II cis-regulatory region sequence-specific DNA binding, high-throughput direct assay, PMID 40015273
- mis16 (SPCC1672.10), histone H4 chaperone, CENP-A recruiting complex CENP-A chaperone Mis16: target of RNA polymerase II cis-regulatory region sequence-specific DNA binding, high-throughput direct assay, PMID 40015273
- vcx1 (SPCC1795.02c), CaCA proton/calcium exchanger: target of RNA polymerase II cis-regulatory region sequence-specific DNA binding, high-throughput direct assay, PMID 40015273
- gms1 (SPCC1795.03), Golgi UDP-galactose transmembrane transporter Gms1: target of RNA polymerase II cis-regulatory region sequence-specific DNA binding, high-throughput direct assay, PMID 40015273
- pre10 (SPCC1795.04c), proteasome core particle subunit alpha 7 Pre10: target of RNA polymerase II cis-regulatory region sequence-specific DNA binding, high-throughput direct assay, PMID 40015273
- map2 (SPCC1795.06), P-factor pheromone Map2: target of RNA polymerase II cis-regulatory region sequence-specific DNA binding, high-throughput direct assay, PMID 40015273
- sws2 (SPCC1795.07), mitochondrial 37S ribosomal protein uS13m: target of RNA polymerase II cis-regulatory region sequence-specific DNA binding, high-throughput direct assay, PMID 40015273
- bis1 (SPCC364.02c), splicing factor Bis1: target of RNA polymerase II cis-regulatory region sequence-specific DNA binding, high-throughput direct assay, PMID 40015273
- rpl1702 (SPCC364.03), 60S ribosomal protein uL22: target of RNA polymerase II cis-regulatory region sequence-specific DNA binding, high-throughput direct assay, PMID 40015273
- coy1 (SPCC364.04c), CASP domain-containing family protein: target of RNA polymerase II cis-regulatory region sequence-specific DNA binding, high-throughput direct assay, PMID 40015273
- nap1 (SPCC364.06), histone H2A-H2B chaperone Nap1: target of RNA polymerase II cis-regulatory region sequence-specific DNA binding, high-throughput direct assay, PMID 40015273
- ser3 (SPCC364.07), D-3 phosphoglycerate dehydrogenase Ser3: target of RNA polymerase II cis-regulatory region sequence-specific DNA binding, high-throughput direct assay, PMID 40015273
- aph1 (SPCC4G3.02), bis(5'-nucleosidyl)-tetraphosphatase: target of RNA polymerase II cis-regulatory region sequence-specific DNA binding, high-throughput direct assay, PMID 40015273
- SPOM_SPCC4G3.03 (SPCC4G3.03), WD40/YVTN repeat-like protein: target of RNA polymerase II cis-regulatory region sequence-specific DNA binding, high-throughput direct assay, PMID 40015273
- SPOM_SPCTRNAARG.08 (SPCTRNAARG.08), tRNA-Arg: target of RNA polymerase II cis-regulatory region sequence-specific DNA binding, high-throughput direct assay, PMID 40015273
- SPOM_SPNCRNA.1140 (SPNCRNA.1140), ncRNA: target of RNA polymerase II cis-regulatory region sequence-specific DNA binding, high-throughput direct assay, PMID 40015273
- SPOM_SPNCRNA.1144 (SPNCRNA.1144), ncRNA: target of RNA polymerase II cis-regulatory region sequence-specific DNA binding, high-throughput direct assay, PMID 40015273
- SPOM_SPNCRNA.1266 (SPNCRNA.1266), ncRNA: target of RNA polymerase II cis-regulatory region sequence-specific DNA binding, high-throughput direct assay, PMID 40015273
- rrk1 (SPNCRNA.128), ncRNA: target of RNA polymerase II cis-regulatory region sequence-specific DNA binding, high-throughput direct assay, PMID 40015273
- SPOM_SPNCRNA.1426 (SPNCRNA.1426), ncRNA: target of RNA polymerase II cis-regulatory region sequence-specific DNA binding, high-throughput direct assay, PMID 40015273
- SPOM_SPNCRNA.1461 (SPNCRNA.1461), ncRNA: target of RNA polymerase II cis-regulatory region sequence-specific DNA binding, high-throughput direct assay, PMID 40015273
- prl9 (SPNCRNA.1519), ncRNA: target of RNA polymerase II cis-regulatory region sequence-specific DNA binding, high-throughput direct assay, PMID 40015273
- SPOM_SPNCRNA.1637 (SPNCRNA.1637), ncRNA: target of RNA polymerase II cis-regulatory region sequence-specific DNA binding, high-throughput direct assay, PMID 40015273
- SPOM_SPNCRNA.1638 (SPNCRNA.1638), ncRNA: target of RNA polymerase II cis-regulatory region sequence-specific DNA binding, high-throughput direct assay, PMID 40015273
- SPOM_SPNCRNA.1694 (SPNCRNA.1694), ncRNA: target of RNA polymerase II cis-regulatory region sequence-specific DNA binding, high-throughput direct assay, PMID 40015273
- SPOM_SPNCRNA.392 (SPNCRNA.392), ncRNA: target of RNA polymerase II cis-regulatory region sequence-specific DNA binding, high-throughput direct assay, PMID 40015273
- SPOM_SPNCRNA.467 (SPNCRNA.467), ncRNA: target of RNA polymerase II cis-regulatory region sequence-specific DNA binding, high-throughput direct assay, PMID 40015273
- SPOM_SPNCRNA.560 (SPNCRNA.560), ncRNA: target of RNA polymerase II cis-regulatory region sequence-specific DNA binding, high-throughput direct assay, PMID 40015273
- SPOM_SPNCRNA.563 (SPNCRNA.563), ncRNA: target of RNA polymerase II cis-regulatory region sequence-specific DNA binding, high-throughput direct assay, PMID 40015273
- SPOM_SPNCRNA.692 (SPNCRNA.692), ncRNA: target of RNA polymerase II cis-regulatory region sequence-specific DNA binding, high-throughput direct assay, PMID 40015273
- SPOM_SPNCRNA.764 (SPNCRNA.764), ncRNA: target of RNA polymerase II cis-regulatory region sequence-specific DNA binding, high-throughput direct assay, PMID 40015273
- SPOM_SPNCRNA.879 (SPNCRNA.879), ncRNA: target of RNA polymerase II cis-regulatory region sequence-specific DNA binding, high-throughput direct assay, PMID 40015273
- SPOM_SPNCRNA.998 (SPNCRNA.998), ncRNA: target of RNA polymerase II cis-regulatory region sequence-specific DNA binding, high-throughput direct assay, PMID 40015273
- SPOM_SPNCRNA.999 (SPNCRNA.999), ncRNA: target of RNA polymerase II cis-regulatory region sequence-specific DNA binding, high-throughput direct assay, PMID 40015273
- snoZ15 (SPSNORNA.23), ncRNA: target of RNA polymerase II cis-regulatory region sequence-specific DNA binding, high-throughput direct assay, PMID 40015273
- sno12 (SPSNORNA.32), ncRNA: target of RNA polymerase II cis-regulatory region sequence-specific DNA binding, high-throughput direct assay, PMID 40015273
